MNXR159005: 3-isopropylmalate dehydrogenase

Reaction: (2S)-2-isopropyl-3-oxosuccinate + NADH = (2R,3S)-3-isopropylmalate + NAD(+)
Not balanced or not checked.
Compounds:
- (2S)-2-isopropyl-3-oxosuccinate (MNXM1091708; biggM:2ip3os)
- NADH (MNXM10; chebi:57945), C21H27N7O14P2, charge -2, SMILES NC(=O)C1=CN([C@@H]2O[C@H](COP(=O)([O-])OP(=O)([O-])OC[C@H]3O[C@@H](N4C=NC5=C4N=CN=C5N)[C@H](O)[C@@H]3O)[C@@H](O)[C@H]2O)C=CC1
- (2R,3S)-3-isopropylmalate (MNXM741109; chebi:35121), C7H10O5, charge -2, SMILES CC(C)[C@H](C(=O)[O-])[C@@H](O)C(=O)[O-]
- NAD(+) (MNXM8; chebi:57540), C21H26N7O14P2, charge -1, SMILES NC(=O)C1=CC=C[N+]([C@@H]2O[C@H](COP(=O)([O-])OP(=O)([O-])OC[C@H]3O[C@@H](N4C=NC5=C4N=CN=C5N)[C@H](O)[C@@H]3O)[C@@H](O)[C@H]2O)=C1

The same reaction in each source database:
- BiGG IPMD_1 (3-isopropylmalate dehydrogenase): H+ + Nicotinamide adenine dinucleotide - reduced + (2S)-2-isopropyl-3-oxosuccinate = 3-Carboxy-2-hydroxy-4-methylpentanoate + Nicotinamide adenine dinucleotide
